NKX2-3: pathway-derived functional interactions
Reactome functional interaction network. Organism: Homo sapiens.

- NKX2-3 is acted on by [expression control] CTBP2, TCF12.